MNXR111316: 2,7-dihydroxy-4'-methoxyisoflavanone hydro-lyase (formononetin-forming)

Reaction: formononetin (MNXM1232) + H(+) (MNXM1) + H2O (WATER) = (2R,3S)-2,7-dihydroxy-4'-methoxyisoflavanone (MNXM2918)
Mass and charge balanced.
Compounds:
- formononetin (MNXM1232; chebi:77688), C16H11O4, charge -1, SMILES COC1=CC=C(C2=COC3=CC([O-])=CC=C3C2=O)C=C1
- H(+) (MNXM1; mnx:PROTON), H, charge 1, SMILES [H+]
- H2O (WATER; mnx:WATER), H2O, charge 0, SMILES [H]O[H]
- (2R,3S)-2,7-dihydroxy-4'-methoxyisoflavanone (MNXM2918; chebi:85906), C16H14O5, charge 0, SMILES COC1=CC=C([C@@H]2C(=O)C3=CC=C(O)C=C3O[C@H]2O)C=C1
EC numbers: 4.2.1.105 (2-hydroxyisoflavanone dehydratase)

The same reaction in each source database:
- KEGG R07723 (2,7-dihydroxy-4'-methoxyisoflavanone hydro-lyase (formononetin-forming)): 2,7-Dihydroxy-4'-methoxyisoflavanone <=> Formononetin + H2O
- MetaCyc RXN-3625: (2R,3S)-2,7-dihydroxy-4'-methoxyisoflavanone => formononetin + H2O
- SABIO-RK 10557: 2,7-Dihydroxy-4'-methoxyisoflavanone = H2O + Formononetin
- ModelSEED rxn07537 (2,7-dihydroxy-4'-methoxyisoflavanone hydro-lyase (formononetin-forming); (formononetin-forming); 2,7-dihydroxy-4'-methoxyisoflavanone hydro-lyase; R07723): 2,7-Dihydroxy-4'-methoxyisoflavanone = H2O + H+ + Formononetin
